Mechanism of AM polarization toward M1 phenotype and early apoptosis induced by rLLB exposure
Repetitive Low-Level Blast Exposure via Akt/NF-κB Signaling Pathway Mediates the M1 Polarization of Mouse Alveolar Macrophage MH-S Cells. Chenhao Geng, et al. Int J Mol Sci. 2023 Jul;24(13). PMC10341994, F8

Schematic diagram of the mechanism of AM polarization toward M1 phenotype and early apoptosis induced by rLLB exposure. The blast waves can reach the lungs through the thorax or directly through the open airway, producing stimulation of AMs and causing M1 polarization and early apoptosis. The rLLB exposure generated by the Reddy-tube acted on MH-S cells, causing macrophage polarization to M1 phenotype through activation of the Akt/NF-κB signaling pathway. The rLLB exposure can also lead to ROS burst, Ca2+ accumulation, mitochondrial membrane potential abnormalities and early apoptosis. Highly selective pan-Akt inhibitor (GDC-0068) and NF-κB inhibitor (PDTC) could inhibit the Akt/NF-κB signaling pathway and decrease macrophage polarization to the M1 phenotype

Text mining of the figure suggests these Homo sapiens genes: IL6, BAX, BCL2
